Pathway figure: Lactate-induced oxidative stress
Paper: Lactate-upregulated NADPH-dependent NOX4 expression via HCAR1/PI3K pathway contributes to ROS-induced osteoarthritis chondrocyte damage. Yi-Fan Huang, et al. Redox Biol. 2023 Nov;67(NA):102867. PMC10498433, F8
Possible Homo sapiens genes, matched automatically to the figure's text: HCAR1, HK2, G6PD, NOX4, MMP3, CCL3

Caption: Schematic representation of lactate-induced oxidative stress. Lactate induces the expression of MCTs and SMCTs in chondrocytes, and enters chondrocytes through them. Lactate increased NADPH levels by promoting shunting of glucose to the pentose phosphate pathway and up-regulates NOX4 expression via binding receptor HCAR1 to activate the PI3K/Akt signaling pathway, leading to elevated ROS and further induced impaired chondrocytes characterized by promoting expression of catabolic enzymes, reducing the synthesis of type II collagen, secreting inflammatory cytokines and chemokines, and causing hypertrophy and aging. OA, osteoarthritis; MCT, monocarboxylate transporter; SMCT, sodium-coupled monocarboxylate transporter; HCAR1, hydroxy-carboxylic acid receptor 1; NADP, nicotinamide adenine dinucleotide phosphate; NOX, NADPH oxidase; HK, hexokinase; Glucose-6-P, glucose-6-phosphate; G6PD, glucose-6-phosphate dehydrogenase; 2-DG, 2-deoxy-d-glucose; ROS, reactive oxygen species.
